L-threonine biosynthesis in Saccharolobus islandicus (strain M.16.4 / Kamchatka #3) (Sulfolobus islandicus)

Class: Amino-acid biosynthesis

Sub-pathway: L-threonine from L-aspartate
Step 4 of 5: Homoserine kinase, gene thrB (M164_0183), UniProt C4KK76, EC 2.7.1.39
  L-homoserine + ATP = O-phospho-L-homoserine + ADP + H(+) [RHEA:13985]
  Location: Cytoplasm
  Function: Catalyzes the ATP-dependent phosphorylation of L-homoserine to L-homoserine phosphate.
  Evidence for the pathway: by sequence model
